A lipid-related gene of Macaca mulatta (LIPID MAPS Proteome Database).

Function: Nuclear receptor that binds and is activated by a variety of endogenous and xenobiotic compounds. Transcription factor that activates the transcription of multiple genes involved in the metabolism and secretion of potentially harmful xenobiotics, endogenous compounds and drugs. Response to specific ligands is species-specific, due to differences in the ligand- binding domain. Activated by naturally occurring steroids, such as pregnenolone and progesterone. Binds to a response element in the promoters of the CYP3A4 and ABCB1/MDR1 genes (By similarity).
Similarity: Belongs to the nuclear hormone receptor family. NR1 subfamily.
Similarity: Contains 1 nuclear receptor DNA-binding domain.
Subcellular Location: Nucleus {ECO:0000255 PROSITE- ProRule:PRU00407}.
Subunit: Heterodimer with RXRA. Interacts with NCOA1 (By similarity).
GO function: drug binding (ISS); ligand-activated sequence-specific DNA binding RNA polymerase II transcription factor activity (ISS); sequence-specific DNA binding (IEA); steroid hormone receptor activity (IEA); zinc ion binding (IEA)
GO process: drug export (ISS); exogenous drug catabolic process (ISS); intracellular receptor signaling pathway (ISS); positive regulation of transcription, DNA-templated (ISS); xenobiotic metabolic process (ISS); xenobiotic transport (ISS)
GO component: nucleus (IEA)
Domains: Nuclear hormone receptor, ligand-binding; Nuclear hormone receptor, ligand-binding, core; Steroid hormone receptor; Zinc finger, NHR/GATA-type; Zinc finger, nuclear hormone receptor-type

The entry described above is NR1I2, nuclear receptor subfamily 1, group I, member 2 (Macaca mulatta).